RHEA:23512: alpha,alpha-trehalose phosphorylase

Enzyme classification: EC 2.4.1.64, alpha,alpha-trehalose phosphorylase
Equation: alpha,alpha-trehalose + phosphate = beta-D-glucose 1-phosphate + D-glucose
Left side:
- alpha,alpha-trehalose [α,α-trehalose]: CHEBI:16551; formula C12H22O11, charge 0; SMILES OC[C@H]1O[C@H](O[C@H]2O[C@H](CO)[C@@H](O)[C@H](O)[C@H]2O)[C@H](O)[C@@H](O)[C@@H]1O
- phosphate [hydrogenphosphate]: CHEBI:43474; formula HO4P, charge -2; SMILES O=P([O-])([O-])O
Right side:
- beta-D-glucose 1-phosphate [β-D-glucose 1-phosphate(2−)]: CHEBI:57684; formula C6H11O9P, charge -2; SMILES O=P([O-])([O-])O[C@@H]1O[C@H](CO)[C@@H](O)[C@H](O)[C@H]1O
- D-glucose [D-glucopyranose]: CHEBI:4167; formula C6H12O6, charge 0; SMILES OC[C@H]1OC(O)[C@H](O)[C@@H](O)[C@@H]1O
Reaction SMILES (left to right): OC[C@H]1O[C@H](O[C@H]2O[C@H](CO)[C@@H](O)[C@H](O)[C@H]2O)[C@H](O)[C@@H](O)[C@@H]1O.O=P([O-])([O-])O>>O=P([O-])([O-])O[C@@H]1O[C@H](CO)[C@@H](O)[C@H](O)[C@H]1O.OC[C@H]1OC(O)[C@H](O)[C@@H](O)[C@@H]1O
Status: approved, chemically balanced.
Gene Ontology function: GO:0047656 alpha,alpha-trehalose phosphorylase activity
Cross-references: MetaCyc ALPHAALPHA-TREHALOSE-PHOSPHORYLASE-RXN; KEGG R02727
Comment: Published in: "Purification and characterization of thermostable trehalose phosphorylase from Thermoanaerobium brockii." Chaen H., Nakada T., Nishimoto T., Kuroda N., Fukuda S., Sugimoto T., Kurimoto M., Tsujisaka Y. J. Appl. Glycosci. 46:399-405(1999)

Enzymes curated in Swiss-Prot (2 proteins, 2 organisms):
- Geobacillus stearothermophilus (Bacillus stearothermophilus): treP, Alpha,alpha-trehalose phosphorylase (Q8GRC3; experimental; PMID:12400680)
- Thermoanaerobacter brockii (Thermoanaerobium brockii): treP, Alpha,alpha-trehalose phosphorylase (Q8L164; experimental)

Literature: PMID:12400680
